ATP + AMP = 2 ADP ( Purine nucleotides and Nucleosides metabolism )

Organism: Homo sapiens
Source: INOH (Pathway Commons 12) MI0030824

Steps:

(1) Phosphorylation
Inputs: AMP + ATP
Outputs: 2 ADP
Reversible.
Takes place in: cell
Catalysed by: AK2 | AK1 | AK5 | AK3 (AK4)
Follows, from another pathway: ATP + ADP = ADP + ATP ( Purine nucleotides and Nucleosides metabolism ); AMP + Pyrophosphate = Adenine + D-5-Phospho-ribosyl 1-diphosphate ( Purine nucleotides and Nucleosides metabolism ); Adenylo-succinic acid = AMP + Fumaric acid ( Purine nucleotides and Nucleosides metabolism )

Genes (4): AK1, AK2, AK4, AK5